# tRNA modification

Organism: Bacteria and Archaea
Source: COG database 2024

Orthologous groups:
- TsaC: tRNA A37 threonylcarbamoyladenosine synthetase subunit TsaC/SUA5/YrdC (COG0009; category translation, ribosomal structure and biogenesis; PMID 19287007, 21775474, 36362385, 38187591; PDB 1HRU)
- TtcA: tRNA-C32 2-thiocytidine or tRNA(Ile)-C34 C2-lysylcytidine synthase TtcA/TilS/MesJ (COG0037; category translation, ribosomal structure and biogenesis; PMID 21435031, 24914049; PDB 1NI5)
- DusA: tRNA-dihydrouridine synthase (COG0042; category translation, ribosomal structure and biogenesis; PDB 1VHN)
- TruA: tRNA U38,U39,U40 pseudouridine synthase TruA (COG0101; category translation, ribosomal structure and biogenesis; PDB 1DJ0)
- TruB: tRNA U55 pseudouridine synthase TruB, may also work on U342 of tmRNA (COG0130; category translation, ribosomal structure and biogenesis; PDB 1K8W)
- TrmL: tRNA(Leu) C34 or U34 (ribose-2'-O)-methylase TrmL, contains SPOUT domain (COG0219; category translation, ribosomal structure and biogenesis; PDB 4JAK)
- TrmB: tRNA G46 N7-methylase TrmB (COG0220; category translation, ribosomal structure and biogenesis; PMID 19373903, 16600901; PDB 1YZH)
- MiaA: tRNA A37 N6-isopentenylltransferase MiaA (COG0324; category translation, ribosomal structure and biogenesis; PDB 2ZM5)
- TrmD: tRNA G37 N-methylase TrmD (COG0336; category translation, ribosomal structure and biogenesis; PDB 1P9P)
- Tgt: Queuine/archaeosine tRNA-ribosyltransferase (COG0343; category translation, ribosomal structure and biogenesis; PMID 15805528; PDB 1XW8)
- MnmG: tRNA U34 5-carboxymethylaminomethyl modifying enzyme MnmG/GidA (COG0445; category translation, ribosomal structure and biogenesis; PDB 2ZXH)
- MnmA: tRNA U34 2-thiouridine synthase MnmA/TrmU, contains the PP-loop ATPase domain (COG0482; category translation, ribosomal structure and biogenesis; PMID 25825430; PDB 2HMA)
- MnmE: tRNA U34 5-carboxymethylaminomethyl modifying GTPase MnmE/TrmE (COG0486; category translation, ribosomal structure and biogenesis; PMID 10601028, 19767610; PDB 2GJA)
- TsaD: tRNA A37 threonylcarbamoyltransferase TsaD (COG0533; category translation, ribosomal structure and biogenesis; PMID 23072323, 21285948, 32385138; PDB 3ENO)
- TrmJ: tRNA C32,U32 (ribose-2'-O)-methylase TrmJ or a related methyltransferase (COG0565; category translation, ribosomal structure and biogenesis; PDB 3ONP)
- SpoU: tRNA G18 (ribose-2'-O)-methylase SpoU (COG0566; category translation, ribosomal structure and biogenesis; PDB 1GZ0)
- TruD: tRNA(Glu) U13 pseudouridine synthase TruD (COG0585; category translation, ribosomal structure and biogenesis; PDB 1SB7)
- QueE: Organic radical activating enzyme, includes 7-carboxy-7-deazaguanine synthase NrdG/QueE (COG0602; category coenzyme transport and metabolism; PMID 14660578, 17384645; PDB 6NHL)
- QueC: 7-cyano-7-deazaguanine synthase (queuosine biosynthesis) (COG0603; category translation, ribosomal structure and biogenesis; PMID 14660578, 17384645; PDB 2PG3)
- PcnB: tRNA nucleotidyltransferase (CCA-adding enzyme)/poly(A) polymerase (COG0617; category translation, ribosomal structure and biogenesis; PMID 36409584; PDB 3WFR)
- MiaB: tRNA A37 methylthiotransferase MiaB (COG0621; category translation, ribosomal structure and biogenesis; PMID 17407324, 20472640, 20584901; PDB 4JC0)
- QueD: 6-pyruvoyl-tetrahydropterin synthase (COG0720; category coenzyme transport and metabolism; PMID 14660578, 17384645; PDB 1B66)
- Tyw1: Wyosine [tRNA(Phe)-imidazoG37] synthetase, radical SAM superfamily (COG0731; category translation, ribosomal structure and biogenesis; PDB 2YX0)
- QueFC: NADPH-dependent 7-cyano-7-deazaguanine reductase QueF, C-terminal domain, T-fold superfamily (COG0780; category translation, ribosomal structure and biogenesis; PMID 14660578, 17384645; PDB 3BP1)
- TsaE: tRNA A37 threonylcarbamoyladenosine biosynthesis protein TsaE (COG0802; category translation, ribosomal structure and biogenesis; PDB 1FL9)
- QueA: S-adenosylmethionine:tRNA-ribosyltransferase-isomerase (queuine synthetase) (COG0809; category translation, ribosomal structure and biogenesis; PDB 1VKY)
- Trm11: tRNA G10 N-methylase Trm11 (COG1041; category translation, ribosomal structure and biogenesis; PDB 5E71)
- TcdA: tRNA A37 threonylcarbamoyladenosine dehydratase (COG1179; category translation, ribosomal structure and biogenesis; PMID 27913733; PDB 4D7A)
- TrmFO: Folate-dependent tRNA-U54 methylase TrmFO/GidA (COG1206; category translation, ribosomal structure and biogenesis; PMID 16027442)
- TsaB: tRNA A37 threonylcarbamoyladenosine modification protein TsaB (COG1214; category translation, ribosomal structure and biogenesis; PDB 1OKJ)
- Pus10: tRNA U54 and U55 pseudouridine synthase Pus10 (COG1258; category translation, ribosomal structure and biogenesis)
- TmcAL: tRNA-Met C34-N4-acetylcytidine synthase TmcAL (COG1323; category translation, ribosomal structure and biogenesis; PMID 30150682; PDB 5Y0T)
- TmcA: tRNA(Met) C34 N-acetyltransferase TmcA (COG1444; category translation, ribosomal structure and biogenesis; PDB 2ZPA)
- DsrE: tRNA U34 sulfur transfer complex TusBCD TusD component, DsrE family (COG1553; category translation, ribosomal structure and biogenesis; PMID 16387657, 16472754; PDB 1JX7)
- TiaS: tRNA(Ile2) C34 agmatinyltransferase TiaS (COG1571; category translation, ribosomal structure and biogenesis; PDB 3AMT)
- Tyw3: tRNA(Phe) wybutosine-synthesizing methylase Tyw3 (COG1590; category translation, ribosomal structure and biogenesis; PDB 1TLJ)
- QueG: Epoxyqueuosine reductase QueG (queuosine biosynthesis) (COG1600; category translation, ribosomal structure and biogenesis; PMID 2150253; PDB 5D08)
- Cgi121: tRNA threonylcarbamoyladenosine modification (KEOPS) complex,  Cgi121 subunit (COG1617; category translation, ribosomal structure and biogenesis; PMID 23258706, 38189270; PDB 1ZD0)
- SEN2: tRNA splicing endonuclease subunit SEN34 (COG1676; category translation, ribosomal structure and biogenesis; PDB 1A79)
- TrmO: tRNA (Thr-GGU) A37 N6-methylase (COG1720; category translation, ribosomal structure and biogenesis; PMID 22905870; PDB 1XQB)
- CCA1: tRNA nucleotidyltransferase (archaeal CCA-adding enzyme) (COG1746; category translation, ribosomal structure and biogenesis; PMID 21071662; PDB 3OUY)
- Tan1: tRNA(Ser,Leu) C12 N-acetylase TAN1, contains THUMP domain (COG1818; category translation, ribosomal structure and biogenesis)
- TRM1: tRNA G26 N,N-dimethylase Trm1 (COG1867; category translation, ribosomal structure and biogenesis; PDB 2DUL)
- TrmY: tRNA pseudouridine-54 N-methylase (COG1901; category translation, ribosomal structure and biogenesis; PDB 2QMM)
- ComEB: dCMP deaminase ComEB or tRNA-C8 deaminase CDAT8 (COG2131; category nucleotide transport and metabolism, translation, ribosomal structure and biogenesis; PMID 19407206, 25746996, 31954084; PDB 2HVV)
- DsrH: tRNA U34 sulfur transfer complex TusBCD TusB component, DsrH family (COG2168; category translation, ribosomal structure and biogenesis; PMID 16472754, 28098827; PDB 2D1P)
- CmoB: tRNA U34 carboxymethyltransferase CmoB (COG2228; category translation, ribosomal structure and biogenesis; PMID 25855808, 33213836; PDB 4QNU)
- TrmA: tRNA/tmRNA/rRNA uracil-C5-methylase, TrmA/RlmC/RlmD family (COG2265; category translation, ribosomal structure and biogenesis; PDB 1UWV)
- CmoM: tRNA U34 carboxymethoxyuridine methyltransferase CmoM (COG2328; category translation, ribosomal structure and biogenesis; PMID 26681692, 37587716; PDB 8JOZ)
- TrmK: tRNA A22 N1-methylase (COG2384; category translation, ribosomal structure and biogenesis; PMID 18420655; PDB 3KR9)
- TRM10: tRNA (A,G)9-N1-methylase TRM10 (COG2419; category translation, ribosomal structure and biogenesis; PMID 20525789, 26673726; PDB 4JWJ)
- Gcd14: tRNA A57/A58 N1-methylase Trm61 (COG2519; category translation, ribosomal structure and biogenesis; PMID 20483913, 27582183; PDB 1I9G)
- Trm5: tRNA G37 N1-methylase Trm5 (COG2520; category translation, ribosomal structure and biogenesis; PMID 17652090; PDB 2YX1)
- SelU: tRNA U34 2-selenouridine synthase SelU, contains rhodanese domain (COG2603; category translation, ribosomal structure and biogenesis; PMID 17652090; PDB 2YX1)
- Pcc1: tRNA A37 N6-threonylcarbamoyladenosine modification (KEOPS) complex, Pcc1 subunit (COG2892; category translation, ribosomal structure and biogenesis; PMID 32385138, 34614169; PDB 3ENC)
- DsrC: tRNA U34 sulfur transfer complex TusBCD TusE component, DsrC family (COG2920; category translation, ribosomal structure and biogenesis; PMID 16387657; PDB 1JI8)
- DsrF: tRNA U34 sulfur transfer complex TusBCD TusC component, DsrF family (COG2923; category translation, ribosomal structure and biogenesis; PMID 16472754, 28098827; PDB 2D1P)
- Bud32: tRNA A37 N6-threonylcarbamoyl transferase component Bud32 (COG3642; category translation, ribosomal structure and biogenesis; PMID 34614169; PDB 2VWB)
- Thg1: tRNA(His) 5'-end guanylyltransferase/3'-5' nucleotidyltransferase (COG4021; category translation, ribosomal structure and biogenesis; PMID 21890903, 23844012; PDB 4KGM)
- MnmC: tRNA U34 5-methylaminomethyl-2-thiouridine-forming methyltransferase MnmC (COG4121; category translation, ribosomal structure and biogenesis; PDB 3AWI)
- TrmR: tRNA 5-hydroxyU34 O-methylase TrmR/YrrM (COG4122; category translation, ribosomal structure and biogenesis; PMID 29982645; PDB 1H1D)
- TrmN6: tRNA1(Val) A37 N6-methylase TrmN6 (COG4123; category translation, ribosomal structure and biogenesis)
- MiaE: tRNA A37 isopentenyl-2-thiomethyl-A-37 hydroxylase MiaE (COG4445; category translation, ribosomal structure and biogenesis; PMID 17910062, 32785618; PDB 2ITB)
- Trl1: tRNA splicing ligase (COG5324; category translation, ribosomal structure and biogenesis)
